Candidate Homo sapiens genes, from OCR of the figure and alias matching: APC, CD86, CD80, CD28, TNF, LAT

Caption: As shown, binding of PD-1 to its two ligands activates inhibitory signaling pathways that induce phosphorylation of tyrosine residues on the PD-1 cytoplasmic structural domain upon antigen stimulation, leading to recruitment of SHP-2 to attenuate T cell activation signals and modulate metabolic reprogramming during initial T cell activation, inhibiting the TCR and CD28 signaling-driven upregulation of glucose and upregulation of glutamine metabolism, thereby antagonizing cell activation stimulatory signals transduced through the TCR and CD28 pathways and thereby inhibiting T lymphocyte function. Antigen stimulation of the organism induces T lymphocytes to overexpress CTLA-4 and recruit large amounts of the phosphatases SHP2 and PP2A into the cytoplasm, thereby inhibiting TCR signaling and leading to a decrease in both T cell proliferation and cytokine production. Alternatively, PD-1 and CTLA-4, expressed on Treg cells, can regulate the immune function of T cells directly or indirectly by regulating the expression of inhibitory ligands on APCs. “↑” represents an increase in quantity or magnitude, while “↓” represents a decrease. (Created with https://smart.servier.com/, accessed on 12 June 2023)
Paper: A Systematic Review of the Advances in the Study of T Lymphocyte Suppressor Receptors in HBV Infection: Potential Therapeutic Targets. Daqiong Zhou, et al. J Clin Med. 2024 Mar;13(5). PMC10931645, F2
Pathway figure: Systematic Review of the Advances in the Study of T Lymphocyte Suppressor Receptors in HBV Infection: Potential Therapeutic Targets
